Events in order:
1. Molecular initiating event: Thiol group of chemicals interact with sulfuhydryl groups of proteins to form thiol adducts [molecular level]
2. Key event: Inhibition of lysyl oxidase [cellular level]
3. Key event: Reduction of collagen crosslinking [tissue level]
4. Key event: Weak collagen matrix [tissue level]
5. Key event: Notochord distortion or malformations [organ level]
6. Key event: Reduced, Swimming performance [individual level]
7. Adverse outcome: Growth, reduction [individual level]
8. Adverse outcome: Decreased, survival [population level]

Causal links:
- Thiol group of chemicals interact with sulfuhydryl groups of proteins to form thiol adducts -> Inhibition of lysyl oxidase (adjacent, evidence low)
- Inhibition of lysyl oxidase -> Reduction of collagen crosslinking (adjacent, evidence high)
- Reduction of collagen crosslinking -> Weak collagen matrix (adjacent, evidence low)
- Weak collagen matrix -> Notochord distortion or malformations (adjacent, evidence low)
- Notochord distortion or malformations -> Reduced, Swimming performance (adjacent, evidence low)
- Reduced, Swimming performance -> Growth, reduction (adjacent, evidence low)
- Reduced, Swimming performance -> Decreased, survival (adjacent, evidence low)

Prototypical stressors: Sodium metam; Dimethyl dithiocarbamate; Thiram (CAS 137-26-8); Disulfiram (CAS 97-77-8); Ferbam (CAS 14484-64-1); Dazornet; Pyrolidine dithiocarbamate; Mancozeb (CAS 8018-01-7); Maneb (CAS 12427-38-2); Nabam-sodium (CAS 142-59-6); Ziram (CAS 137-30-4); Zineb (CAS 12122-67-7)

Taxa (evidence): fish (low)
Life stages: Embryo (high)
Sex: Mixed

Name: Inhibition of lysyl oxidase leading to enhanced chronic fish toxicity
Adverse outcome pathway 242, AOP-Wiki. Short name: Lysyl oxidase inhibition

Abstract:
Exposure of fish embryos to various dithiocarbamates elicited specific notochord distortions. Growth inhibitions in the FELS test for thiram, ziram, maneb and NaDTMC were observed in a range of concentrations close to those causing notochord distortions in zebrafish embryos. This notochord distortion appears to be caused by inhibition of the enzyme lysyl oxidase. Notochord malformation are caused by muscle contractions due to the weak resistance of the extracellular matrix. It can be assumed that the notochord distortions affect swimming behaviour and feeding, leading to the observed reduction in survival and growth observed in the FELS test.

Overall assessment:
The evidence for the link between lysyl oxidase inhibition and enhanced chronic toxicity has been provided only for fish and can be concluded from various publications describing the impact of dithiocarbamate fungicides on lysyl oxidase enzyme inhibition, morpholino knock-down studies and embryonic malformations in zebrafish. The link to chronic toxicity is only provided via a meta-analysis of Fish Early Life Stage (FELS) tests that showed high toxic ratios (TR) and acute-to-chronic ratios (ACR) for dithiocarbamates. There is no study available that has analysed the the whole chain of AOP events within a single study and species, which may weaken the confidence in the AOP. Of particular regulatory relevance is the observations of malformations in fish embryos which may used to infer chronic fish toxicity from short term fish embryo tests.

Domain of applicability:
Fish, embryonic, larvae, juveniles

Essentiality of the key events:
All key events are considered as essential but the weight-of-evidence is weak to mediocre given that MIEs, KEs and AO have been partially investigated in different studies with different experimental set-up.

Weight of evidence:
Strong evidence for individual KER relationships that were however, provided from individual disconnected studies with different experimental setups and species. Therefore, the overall weight of evidence is estimated as weak.

Quantitative considerations:
Quantitative data are available from Tilton et al. (2006) which demonstrate a clear concentration - dependency of notochord malformation in zebrafish embryos exposed to diverse dithiocarbamates.No observed effect levels were calculated for the test compounds in this study. Similar malformations were shown for selected concentrations (probably concentration-dependent but not explicitely specified in the original publication) were also observed for rainbow trout (Leeuwen et al. 1986). A concentration dependent inhibition was shown for the enzyme lysyl oxidase in zebrafish by Boxtel et al. (2010). Morpholino injection in zebrafish to confirm that the observed notochord malformation phenotype is caused by interference with lysyl oxidase has been only provided for single selected concentrations and provoke the same phenotype as lysyl oxidase inhibition.

References:
Haendel, M.A., Tilton, F., Bailey, G.S., Tanguay, R.L., 2004. Developmental Toxicity of the Dithiocarbamate Pesticide Sodium Metam in Zebrafish. Tox. Sci. 81, 390-400.
Scholz, S., Schreiber, R., Armitage, J., Mayer, P., Escher, B., Lidzba, A., Léonard, M., Altenburger, R., Meta-analysis of fish early life stage tests – association of toxic ratios and acute-to-chronic ratios with modes of action
Manuscript in preparation.
Tilton, F., La Du, J.K., Vue, M., Alzarban, N., Tanguay, R.L., 2006. Dithiocarbamates have a common toxic effect on zebrafish body axis formation. Toxicol. Appl. Pharmacol. 216, 55-68.
Van Leeuwen, C.J., Espeldoorn, A., Mol, F., 1986. Aquatic toxicological aspects of dithiocarbamates and related compounds. III. Embryolarval studies with rainbow trout (Salmo gairdneri). Aquat. Toxicol. 9, 129-145.